Target: POLD1
Organism: Homo sapiens
Identifier: P28340
Protein name: DNA polymerase delta catalytic subunit

Regulation collected from pathway and interaction resources:
CDK2 (Cyclin-dependent kinase 2) acts on POLD1 [HPRD, MPPI, PhosphoPoint; PMID 9545286]
FEN1 (Flap endonuclease 1) activates POLD1 [HINT, Wang; PMID 32111820]
Signalling regulators without a cited paper, each acts on POLD1: ATR [iPTMnet]
Signalling regulators without a cited paper, each activates POLD1: LIG1 [Wang]
E2F4 (Transcription factor E2F4) induces transcription of POLD1 [ARACNe-GTEx, DoRothEA-A, ENCODE-proximal, HTRIdb, PAZAR, ReMap, RegNetwork, TFactS, TRED, DoRothEA confidence A; PMID 11799067, 17531812]
SP1 (Transcription factor Sp1) induces transcription of POLD1 [ExTRI, GEREDB, TRRUST, DoRothEA confidence D; PMID 11375983, 9030545]
E2F1 (Transcription factor E2F1) induces transcription of POLD1 [ARACNe-GTEx, PAZAR, TFactS, DoRothEA confidence A; PMID 11799067]
TP53 (Cellular tumor antigen p53) represses transcription of POLD1 [ARACNe-GTEx, ExTRI, GEREDB, RegNetwork, TFactS, TRED, TRRUST, DoRothEA confidence A; PMID 11375983]
Transcription factors without a cited paper, each regulates transcription of POLD1: ETS1 [PAZAR, RegNetwork, TRED, DoRothEA confidence A]
hsa-miR-24-3p targets the mRNA of POLD1 [miRTarBase; PMID 19748357]
Small molecules without a cited paper, each acts on POLD1: 119182, 60750, 6253, 657237 [CancerDrugsDB]
Binding partners, no direction known: ABL1 [DOMINO, SPIKE; PMID 17474147]; CEP126 [HPRD, SPIKE; PMID 16169070, 17145710]; CHGB [HPRD, SPIKE; PMID 16169070]; FYN [DOMINO, SPIKE; PMID 17474147]; PCNA [BioGRID, HINT, HPRD, IntAct, Lit-BM-17, SPIKE, Wang; PMID 12403614, 11328591, 12171929, 15805117, 16510448, 24768535, 26496610, 32111820, 14988403, 20227374, 24958773, 16189514, 19153658]; SRC [DOMINO, SPIKE; PMID 17474147]; WRNIP1 [BioGRID, HPRD; PMID 15670210]

Intercellular roles and location: intracellular